SynGO synapse annotation of Iqsec2
Organism: Mus musculus
Type: Gene Ontology causal activity model
Rationale: IQ-ArfGEF/BRAG1/IQSEC2 is present in retinal photoreceptor terminals and localizes to synaptic ribbons, which are electron-dense structures that tether synaptic vesicles in these synapses in proximity to release sites. Immunohistochemical analysis demonstrates co-localization of immunoreactivity for RIBEYE (the structural component of synaptic ribbons) and bassoon, which is present at the ribbon base, but not PSD-95 (Fig. 2), indicating a presynaptic localization of IQSEC2 in this synapse type. The presence of immunoreactivity at synaptic ribbons at photoreceptor terminals was confirmed by pre-embedding immunoperoxidase and -gold labelling (Fig. 3).. Experimental description: Ten mice were used for light immunohistochemical analysis and six for immunoelectron microscopic observation.
Gene products: Iqsec2

Annotated activities:
1. activity of Iqsec2 [PMID 19811534]
   occurs in: presynaptic active zone cytoplasmic component (part of photoreceptor ribbon synapse) [PMID 19811534]